neu3.3 (ZFIN:ZDB-GENE-061103-511)
Organism: Danio rerio
Type: Gene Ontology causal activity model

Annotated activities:
- neu3.3 has exo-alpha-sialidase activity [direct assay: PMID 17708749]
- neu3.3 acts causally upstream of or within ganglioside metabolic process [direct assay: PMID 17708749]
Other statements:
- neu3.3 (located in membrane) [direct assay: PMID 17708749]